# Plscr4, phospholipid scramblase 4 (Macaca mulatta)

Lipid-related gene in the LIPID MAPS Proteome Database (LMP013196). Gene ID 300900. UniProt Q6QBQ3.

Synonyms: Pls4;
Alternate names: phospholipid scramblase 4;
Map Location: 8q31